NOB1: innate immunity interactions
Curated in InnateDB. Organism: Homo sapiens.

APP physically associates with NOB1 (physical association). protein array, PMID 21832049